# HxlR regulon

Organism: Bacillus subtilis subsp. subtilis str. 168
Source: RegPrecise 3
Regulator type: Transcription factor
Regulation mode: activator
Size: 2 genes in 1 operons
Method: comparative genomics reconstruction; positions are relative to the first gene's start codon

Regulated operons:
Operon hxlA-hxlB
  Site: AAAGTGCCTACTTC at -73 (score 5.3)
  hxlA (BSU03460): 3-hexulose-6-phosphate synthase (EC 4.1.2.43)
  hxlB (BSU03450): 6-phospho-3-hexuloisomerase (EC 5.3.1.27)

Biological process: Ribulose monophosphate pathway
Effector: Formaldehyde
Regulator family: HxlR
Regulator locus tag: BSU03470
Regulog: HxlR - Bacillales
